Relations of Homo sapiens SPANXN3 in Comparative Toxicogenomics Database, through Pathway Commons

SPANXN3 is affected by calcitriol [PMID 16002434]; malathion [PMID 37047231]; methylisothiazolinone [PMID 31629900]; paracetamol [PMID 22230336].